Data on one enzyme class from the literature (BRENDA) (part 4 of 4)
Reaction: UDP-N-acetyl-D-glucosamine + 3-(alpha-D-mannosyl)-beta-D-mannosyl-R = UDP + 3-(2-[N-acetyl-beta-D-glucosaminyl]-alpha-D-mannosyl)-beta-D-mannosyl-R

Schoberer, J.; Liebminger, E.; Vavra, U.; Veit, C.; Castilho, A.; Dicker, M.; Maresch, D.; Altmann, F.; Hawes, C.; Botchway, S.; Strasser, R. The transmembrane domain of N-acetylglucosaminyltransferase I is the key determinant for its Golgi subcompartmentation (2014), Plant J., 80, 809-822.
Organisms: Nicotiana benthamiana
Function: steady-state distribution of the enzyme in the cis/medial-Golgi in plants is a prerequisite for efficient N-glycan processing in vivo
Localisation: Golgi membrane (the enzyme is a Golgi-resident type-II membrane protein. The transmembrane domain of enzyme GnTI is the major determinant for its cis/medial-Golgi localization, while the stem region of GnTI contributes predominately to homomeric and heteromeric protein complex formation)
Source tissue: leaf
Variants: construction of a series of chimeric N-acetylglucosaminyltransferase I (GnTI) mutants by to investigate the contribution of the cytoplasmic, transmembrane, and stem region the enzyme for its cis/medial-Golgi localization and for protein-protein interaction in the Golgi apparatus. The individual GnTI protein domains, i.e. cytoplasmic tail, transmembrane domain and luminal stem region, are replaced with those from the well-known trans-Golgi enzyme alpha2,6-sialyltransferase and transiently expressed in Nicotiana benthamiana. A chimeric GnTI variant with altered sub-Golgi localization is not able to complement the GnTI-dependent glycosylation defect. Generation of transgenic Arabdiopsis thaliana gntI plants expressing the chimeric CTS domai region fused to the catalytic domain of Arabidopsis thaliana GnTI enzyme and expression in enzyme activity-deficient Nicotiana benthamiana plants under control of the endogenous GnTI promoter. The Arabidopsis enzyme chimeric constructs can complement the inactive the N-glycan processing defect of tobacco mutant plants
Subunits: homodimer (the enzyme has cytoplasmic transmembrane and stem regions. The transmembrane domain of enzyme GnTI is the major determinant for its cis/medial-Golgi localization, while the stem region of GnTI contributes predominately to homomeric and heteromeric protein complex formation)
Cloning: transient expression of chimeric enzyme domain mutants in Nicotiana benthamiana

Yan, S.; Wang, H.; Schachter, H.; Jin, C.; Wilson, I.B.H.; Paschinger, K. Ablation of N-acetylglucosaminyltransferases in Caenorhabditis induces expression of unusual intersected and bisected N-glycans (2018), Biochim. Biophys. Acta, 1862, 2191-2203 .
Organisms: Caenorhabditis elegans
Natural substrates and products: UDP-N-acetyl-alpha-D-glucosamine + Man5GlcNAc2-[protein] -> UDP + Man5GlcNAc3-[protein]
Function: evolution (the modification in the Golgi of N-glycans by N-acetylglucosaminyltransferase I (GlcNAc-TI, MGAT1) can be considered to be a hallmark of multicellular eukaryotes as it is found in all metazoans and plants, but rarely in unicellular organisms); metabolism (the N-glycomic repertoire of Caenorhabditis exhibits a large degree of plasticity even in the absence of key glycan processing enzymes from the Golgi apparatus); analysis of the diversity of wild-type and mutant Caenorhabditis elegans N-glycomes, profiled by MALDI-TOF MS, overview; physiological function (the modification in the Golgi of N-glycans is catalyzed by N-acetylglucosaminyltransferase I (GlcNAc-TI, MGAT1). The enzyme is key for the normal processing of N-glycans to either complex or paucimannosidic forms, both of which are found in the model nematode Caenorhabditis elegans)
Localisation: Golgi membrane
Variants: complete abolition of GlcNAc-TI activity requires the generation of a triple knock-out strain, knockoing out the three genes encoding the enzyme, i.e. gly-12, gly-13 and gly-14. The multiple hexose residues of the N-glycans of the gly-12/gly-13/gly-14 triple mutant are not just mannose, but include galactoses in three different positions (beta-intersecting, beta-bisecting and alpha-terminal) on isomeric forms of Hex4-8HexNAc2 structures, some of these structures are fucosylated and/or methylated, determination of the N-glycome of 12/gly-13/gly-14 triple GlcNAc-TI knock-out strain
Cloning: the organism has three different GlcNAc-TI genes: gly-12, gly-13 and gly-14

Li, Y.; Liu, Y.; Zhu, H.; Chen, X.; Tian, M.; Wei, Y.; Gong, Y.; Jiang, J. N-acetylglucosaminyltransferase I promotes glioma cell proliferation and migration through increasing the stability of the glucose transporter GLUT1 (2020), FEBS Lett., 594, 358-366 .
Organisms: Homo sapiens
Function: malfunction (downregulation of MGAT1 inhibits glioma cell proliferation and migration, overview. Glut1 protein expression is significantly decreased in MGAT1 knockdown cells, but there is no significant change in Glut3. Activation of EGFR signalling by HB-EGF can rescue the inhibitory effects of MGAT1 knockdown on the expression of Glut1, but downregulation of MGAT1 does not significantly change the level of Glut1 mRNA. Downregulation of MGAT1 decreases the complex N-glycan of Glut1. Ectopic expression of Glut1 rescues the inhibitory effects of MGAT1 knockdown on glioma cell proliferation and migration); Glut1 N-glycan structure is evaluated by N-glycosidase digestion. Glut1 in U87/MG cells is sensitive to PNGase F but resistant to endo H digestion, suggesting that the type of Glut1 N-glycan in U87/MG cells are mainly complex type N-glycan; physiological function (N-acetylglucosaminyltransferase I (MGAT1) is responsible for the conversion of high-mannose to hybrid and complex N-glycans. It promotes glioma cell proliferation and migration through increasing the stability of the glucose transporter GLUT1, MGAT1 interacted with Glut1 in U-87/MG cells, mechanism of MGAT1 promoting glioma cell proliferation, overview. MGAT1 regulates Glut1 N-glycosylation)
Localisation: Golgi membrane
Source tissue: brain; glioblastoma cell (MGAT1 is highly expressed in glioblastoma tissues); glioma cell (cell proliferation and migration analysis, overview); U-251MG cell; U-87MG cell
Variants: MGAT1 protein and mRNA levels are markedly reduced in cells infected with lentiviral expressing MGAT1 shRNA-1 or MGAT1-shRNA-2. Knockdown of MGAT1 leads to an increase in the G1-phase cells with a decrease in S-phase cells and G2/M-phase cells. Downregulation of MGAT1 significantly inhibits migration of GBM cells

Vanier, G.; Lucas, P.L.; Loutelier-Bourhis, C.; Vanier, J.; Plasson, C.; Walet-Balieu, M.L.; Tchi-Song, P.C.; Remy-Jouet, I.; Richard, V.; Bernard, S.; Driouich, A.; Afonso, C.; Lerouge, P.; Mathieu-Rivet, E.; Bardor, M. Heterologous expression of the N-acetylglucosaminyltransferase I dictates a reinvestigation of the N-glycosylation pathway in Chlamydomonas reinhardtii (2017), Sci. Rep., 7, 10156 .
Organisms: Arabidopsis thaliana, Phaeodactylum tricornutum
Natural substrates and products: UDP-N-acetyl-alpha-D-glucosamine + Man5GlcNAc2-[protein] -> UDP + Man5GlcNAc3-[protein] [Phaeodactylum tricornutum, Arabidopsis thaliana]
Metals and ions: Mn2+ (required) [Arabidopsis thaliana]
Function: malfunction (enzyme-deficient Chlamydomonas reinhardtii cells expressing eukaryotic GnTI from Arabidopsis thaliana exhibit an altered phenotype with large vacuoles, increase of ROS production and accumulation of starch granules, suggesting the activation of stress responses likely due to the perturbation of the Golgi apparatus) [Arabidopsis thaliana]; malfunction (enzyme-deficient Chlamydomonas reinhardtii cells expressing eukaryotic GnTI from Phaeodactylum tricornutum exhibit an altered phenotype with large vacuoles, increase of ROS production and accumulation of starch granules, suggesting the activation of stress responses likely due to the perturbation of the Golgi apparatus) [Phaeodactylum tricornutum]; metabolism (eukaryotic N-glycosylation pathways are dependent of N-acetylglucosaminyltransferase I (GnTI), a key glycosyltransferase opening the door to the formation of complex-type N-glycans by transferring a N-acetylglucosamine residue onto the Man5GlcNAc2 intermediate) [Phaeodactylum tricornutum, Arabidopsis thaliana]; physiological function (AtGnTI (At4g38240) encodes for a Golgi enzyme that is responsible for the transfer of a terminal GlcNAc residue onto Man5GlcNAc2 N-glycan) [Arabidopsis thaliana]; physiological function (PtGnTI restores in vivo the biosynthesis of complex-type N-glycans in CHO Lec1 mutant that lacks endogenous GnTI activity) [Phaeodactylum tricornutum]
Localisation: Golgi membrane [Arabidopsis thaliana]; membrane [Phaeodactylum tricornutum]
Variants: eukaryotic N-glycosylation pathways are dependent of N-acetylglucosaminyltransferase I (GnTI), a key glycosyltransferase opening the door to the formation of complex-type N-glycans by transferring a N-acetylglucosamine residue onto the Man5GlcNAc2 intermediate. In contrast, glycans N-linked to Chlamydomonas reinhardtii proteins arise from a GnTI-independent Golgi processing of oligomannosides giving rise to Man5GlcNAc2 substituted eventually with one or two xylose(s). Chlamydomonas reinhardtii proteins carry linear Man5GlcNAc2 instead of the branched structure usually found in eukaryotes. Moreover, characterization of the lipid-linked oligosaccharide precursor demonstrated that Chlamydomonas reinhardtii exhibit a Glc3Man5GlcNAc2 dolichol diphosphate precursor. This precursor is then trimmed into a linear Man5GlcNAc2 that is not substrate for GnTI. Expression of GnTI cDNAs originated from Arabidopsis and the diatom Phaeodactylum tricornutum cause no modification of the N-glycans in the GnTI transformed cells. Cells expressing GnTI exhibit an altered phenotype with large vacuoles, increase of ROS production and accumulation of starch granules, suggesting the activation of stress responses likely due to the perturbation of the Golgi apparatus [Phaeodactylum tricornutum, Arabidopsis thaliana]
Cloning: recombinant nuclear expression of the enzyme sequences fused to a tag sequence encoding for a V5-epitope in Chlamydomonas reinhardtii [Phaeodactylum tricornutum, Arabidopsis thaliana]

Enzyme: EC 2.4.1.101: alpha-1,3-mannosyl-glycoprotein 2-beta-N-acetylglucosaminyltransferase.
Schoberer 2014, Names used: GnTI; N-acetylglucosaminyltransferase I
Yan 2018, Protein: gly-12 (G5EBG7), gly-14 (G5EFK6), gly-13 (Q11068)
Yan 2018, Names used: GlcNAc-TI; gly-12; GLY-13; gly-14; MGAT1; N-acetylglucosaminyltransferase I
Li 2020, Protein: MGAT1 (P26572)
Li 2020, Names used: MGAT1; N-acetylglucosaminyltransferase I
Vanier 2017, Protein: GNTI (Q9XGM8) [Arabidopsis thaliana]; G0WVT5 [Phaeodactylum tricornutum]
Vanier 2017, Names used: AtGnTI [Arabidopsis thaliana]; GnTI [Phaeodactylum tricornutum, Arabidopsis thaliana]; N-acetylglucosaminyltransferase I [Phaeodactylum tricornutum, Arabidopsis thaliana]; PtGnTI [Phaeodactylum tricornutum]